27-hydroxycholesterol
organism not stated, Comparative Toxicogenomics Database, MeSH C076996

Interactions in context:
- CYP27A1 protein results in increased chemical synthesis of 27-hydroxycholesterol (PMID 18817892, 19671838, 28739487)
- [CYP27A1 protein results in increased metabolism of Cholesterol] which results in increased chemical synthesis of 27-hydroxycholesterol (PMID 19158428)
- [CYP27A1 protein results in increased oxidation of Cholesterol] which results in increased chemical synthesis of 27-hydroxycholesterol (PMID 11514559)
- CYP7B1 protein results in increased hydroxylation of 27-hydroxycholesterol (PMID 12029625)
- CYP7B1 protein results in increased metabolism of 27-hydroxycholesterol (PMID 17872378, 28739487)
